A KEGG ortholog group

## Pathways
Various types of N-glycan biosynthesis (map00513)
Metabolic pathways (map01100)

## Modules
N-glycan biosynthesis, high-mannose type (M00074)

Name of this ortholog: mannan polymerase II complex HOC1 subunit
KEGG ortholog K05534
Symbol: HOC1
EC: 2.4.1.-

## Genes in model organisms
Saccharomyces cerevisiae (budding yeast): HOC1

## Cross-references
COG: COG3774
GO: 0000009
CAZy: GT32
